Left side:
- octahydrocurcumin: CHEBI:747541; formula C21H28O6, charge 0
- ATP [ATP(4−)]: CHEBI:30616; formula C10H12N5O13P3, charge -4; SMILES Nc1ncnc2c1ncn2[C@@H]1O[C@H](COP(=O)([O-])OP(=O)([O-])OP(=O)([O-])[O-])[C@@H](O)[C@H]1O
- H2O [water]: CHEBI:15377; formula H2O, charge 0; SMILES O
Right side:
- octahydrocurcumin 8-O-phosphate [octahydrocurcumin 8-O-phosphate(2-)]: CHEBI:747542; formula C21H27O9P, charge -2
- AMP [adenosine 5'-monophosphate(2−)]: CHEBI:456215; formula C10H12N5O7P, charge -2; SMILES Nc1ncnc2c1ncn2[C@@H]1O[C@H](COP(=O)([O-])[O-])[C@@H](O)[C@H]1O
- phosphate [hydrogenphosphate]: CHEBI:43474; formula HO4P, charge -2; SMILES O=P([O-])([O-])O
- 2 x H(+) [hydron]: CHEBI:15378; formula H, charge 1; SMILES [H+]
Status: approved, chemically balanced.

These participants make up RHEA:88027: octahydrocurcumin + ATP + H2O = octahydrocurcumin 8-O-phosphate + AMP + phosphate + 2 H(+)
Comment: Published in: Hsu, C., Tsai, H.Y., Chen, S.D., Chang, C.F. and Su, N.W. Molecular insights into a promiscuous dikinase catalyzing monophosphorylation of structurally diverse natural polyphenols. ACS Catalysis 15 (2025) 13179–13191. DOI:10.1021/acscatal.5c03147
